LAMP2 mutation
KEGG variant 3920v1, Homo sapiens
Type: Loss of function
Gene: LAMP2  lysosome-associated membrane glycoprotein 2 isoform A precursor

[Variations]
* mutations; OmimVar: 309060

[Networks]
* Autophagy (nt06532)

[Diseases]
* Danon disease (H00150)

[References]
* Endo Y et al. Danon disease: a phenotypic expression of LAMP-2 deficiency. Acta Neuropathol 129:391-8 (2015) doi:10.1007/s00401-015-1385-4
* Khandia R et al. A Comprehensive Review of Autophagy and Its Various Roles in Infectious, Non-Infectious, and Lifestyle Diseases: Current Knowledge and Prospects for  Disease Prevention, Novel Drug Design, and Therapy. Cells 8:cells8070674 (2019) doi:10.3390/cells8070674
